Pathway figure: Interplay of TLR and RLR signaling
Paper: Collaboration of Toll-like and RIG-I-like receptors in human dendritic cells: tRIGgering antiviral innate immune responses. Attila Szabo, et al. Am J Clin Exp Immunol. 2013;2(3):195-207. PMC3808934, Figure 2
Possible Homo sapiens genes, matched automatically to the figure's text: TLR4, TLR3, TLR8, TLR7, TLR9, MYD88, TRAF3, TRAF6, TBK1, IRF3, IRF7

Caption: The interplay of TLR and RLR signaling. TLRs expressed on the cell surface or localized on intracellular membranes recognize various sets of pathogenic structures among them viral genomes or replication intermediates and transduce signals through the NF-κB/type I IFN pathways. The TLR3 and TLR4 mediated signaling pathways are independent of MyD88 and IRAKs (IRAK-1/2/4), whereas the other TLRs use the MyD88 pathway. TLR4 is capable of using both MyD88-dependent and independent signaling. TRAF3 and TRAF6 have a cardinal role in both the collaboration and the essential signaling processes of TLRs and RLRs.
